Organism: Homo sapiens

Complexes listed under this subunit:
- MGAT1-NGT complex: MGAT1, [this subunit] [CORUM; PMID 25944901]

Subunit: SLC35A3